ADD3 (Homo sapiens): relations recorded in Comparative Toxicogenomics Database
This database curates links between chemicals and genes. Its gene-to-gene pairs are inferred by rule, often only because both genes are linked to the same chemical, so the cited papers may not show a direct effect.

ADD3 has its expression controlled by CEBPA [PMID 32623605]; INS [PMID 28628672].
ADD3 has its state changed by AQP7 [PMID 11972053, 32406909]; AQP9 [PMID 11972053, 19341753, 32406909]; AS3MT [PMID 28537708, 32406909]; CTSL [PMID 23968587, 32406909]; GSTO1 [PMID 16930657, 32406909]; PNP [PMID 12928150, 19248796, 32406909]; SLCO1B1 [PMID 16479312, 32406909].
ADD3 is affected by 17beta-estradiol [PMID 19167446, 21185374, 23019147]; 2,3,7,8-tetrachlorodibenzodioxine [PMID 19465110, 21802500]; 2-methylcholine [PMID 21179406]; 3-isobutyl-1-methyl-7H-xanthine [PMID 28628672]; 4,4'-sulfonyldiphenol [PMID 31601247]; Enterolactone [PMID 19167446]; FR900359 [PMID 37730182]; N(alpha)-methyl-L-tryptophan [PMID 31054353]; Resveratrol [PMID 19167446]; S-(1,2-dichlorovinyl)-L-cysteine [PMID 35811015]; Selenium [PMID 19244175]; Vitamin E [PMID 19244175]; acrylamide [PMID 32763439]; aflatoxin B1 [PMID 30157460]; all-trans-retinoic acid [PMID 16054129, 16140955, 20530235, 23724009, 23830798, 33167477]; aristolochic acid A [PMID 33212167]; arsenite(3-) [PMID 32406909]; benzo[a]pyrene [PMID 20106945, 21632981, 21802500, 22228805, 27901495, 30157460]; benzo[a]pyrene diol epoxide I [PMID 19150397, 20018196]; bexarotene [PMID 17178900]; bisphenol A [PMID 28628672, 31601247, 34186270, 37567409]; caffeine [PMID 35688186]; cisplatin [PMID 27392435, 27594783]; cobalt dichloride [PMID 19376846]; copper(II) sulfate [PMID 19549813].
ADD3 is affected by coumarin [PMID 35688186]; coumestrol [PMID 19167446]; cyclosporin A [PMID 20106945, 25562108, 27989131]; dexamethasone [PMID 25047013, 28628672]; hydrogen peroxide [PMID 18951874]; indometacin [PMID 28628672]; irinotecan [PMID 15956246]; ivermectin [PMID 32959892]; lipopolysaccharide [PMID 35811015]; menadione [PMID 20044591]; nickel sulfate [PMID 18651567]; ozone [PMID 35430440]; paracetamol [PMID 22230336, 33387578]; phenobarbital [PMID 19159669, 23091169]; potassium chromate [PMID 22714537]; quercetin [PMID 21632981]; silicon dioxide [PMID 25895662]; sodium arsenite [PMID 34032870]; sunitinib [PMID 31533062]; tert-butyl hydroperoxide [PMID 15336504]; valproic acid [PMID 17963808, 25979313, 29154799, 32623605].
ADD3 is in a complex with G3BP1.